Organism: Narcissus pseudonarcissus (Daffodil)

Member: 15-cis-phytoene desaturase, chloroplastic/chromoplastic, gene PDS1, UniProt Q40406, EC 1.3.5.5
  2 a plastoquinone + 15-cis-phytoene = 9,9',15-tri-cis-zeta-carotene + 2 a plastoquinol [RHEA:30287] PMID:29176862, PMID:8653112
  a plastoquinone + 15-cis-phytoene = 15,9'-di-cis-phytofluene + a plastoquinol [RHEA:46152] PMID:29176862, PMID:8653112
  15,9'-di-cis-phytofluene + a plastoquinone = 9,9',15-tri-cis-zeta-carotene + a plastoquinol [RHEA:46156] PMID:29176862, PMID:8653112
  Cofactors: FAD
  Location: Plastid, chloroplast. Plastid, chromoplast. Membrane; Peripheral membrane protein
  Function: Converts phytoene into zeta-carotene via the intermediary of phytofluene by the symmetrical introduction of two double bonds at the C-11 and C-11' positions of phytoene with a concomitant isomerization of two neighboring double bonds at the C9 and C9' positions from trans to cis.
Member: Zeta-carotene desaturase, chloroplastic/chromoplastic, gene ZDS1, UniProt O49901, EC 1.3.5.6
  9,9'-di-cis-zeta-carotene + 2 a quinone = 7,7',9,9'-tetra-cis-lycopene + 2 a quinol [RHEA:30955]
  Cofactors: NAD(+), NADP(+), FAD
  Location: Plastid, chloroplast. Plastid, chromoplast
  Function: Catalyzes the conversion of zeta-carotene to lycopene via the intermediary of neurosporene. It carries out two consecutive desaturations (introduction of double bonds) at positions C-7 and C-7'.

Pathway: lycopene biosynthesis (carotenoid biosynthesis) in Narcissus pseudonarcissus (Daffodil).
